A biochemical reaction

[Equation]
Delphinidin 3,5-diglucoside + UDP-glucose <=> Delphinidin 3,5,3'-triglucoside + UDP

[Compounds]
- UDP (C00015, C9H14N2O12P2)
- UDP-glucose (C00029, C15H24N2O17P2)
- Delphinidin 3,5-diglucoside (C16312, C27H31O17)
- Delphinidin 3,5,3'-triglucoside (C16314, C33H41O22)

[Substrate-product pairs]
- UDP / UDP-glucose (RC00005)
- Delphinidin 3,5-diglucoside / Delphinidin 3,5,3'-triglucoside (RC00171)

[Pathways]
- Anthocyanin biosynthesis (map00942)

The reaction described above: UDP-glucose:anthocyanin 3'-O-beta-D-glucosyltransferase
KEGG reaction R07912

[Enzymes]
- delphinidin 3,5-di-O-glucoside 3'-O-glucosyltransferase (EC 2.4.1.238)

[Orthologs]
- anthocyanin 3'-O-beta-glucosyltransferase (K12939)
